SynGO synapse annotation of Atp6v1h
GO-CAM causal activity model. Organism: Rattus norvegicus.
Rationale: This annotation is part of a systematic annotation of all synaptic vesicle V-ATPases. Rationale: The luminal V-ATPase is known to be present in the membrane of synaptic vesicles where it drives the import of neurotransmitter molecules via a range of antiporter protein complexes (PMID:28383767). The mammalian V-ATPases consists of a peripheral V1 domain and an integral V0 domain (PMID: 16524922). Biochemical fractionation and mass spectrometry (PMID: 23622064) identifies ATP6V1H in the purified SV fractions from rat brain indicating its localization in the synaptic vesicle. - Based on the lack of transmembrane topology and V1 domain topology, the "extrinsic component of ... membrane" term was inferred.. Experimental description: Synaptosomes from rat brain were isolated as described in (Fischer von Mollard et al., 1991) and then were subjected to limited proteolysis to dissociate pre- and postsynaptic membranes (Fig1A). Presynaptic components including both active zone and synaptic vesicle proteins remained intact after limited proteolysis whereas cell adhesion molecules and plasma membrane resident neurotransmitter receptors were cleaved (Figure 1B). Protease-treated synaptosomes were lysed by osmotic shock to release their cytoplasmic constituents, including nondocked synaptic vesicles. The sample was then fractionated on a 0.4-1.4 M continuous sucrose gradient (Figure 3A). Purification of docked synaptic vesicles was carried out immunoisolation using nonporous microbeads covalently coated with antibodies against the synaptic vesicle protein synaptophysin (Fig 3B). These isolated docked synaptic vesicles were then subjected to tandem mass spectrometry combined with quantitative proteomics.
Gene products: Atp6v1h

Annotated activities:
1. activity of Atp6v1h [cell fractionation, immunodetection assay, mass spectrometry, qualitative western immunoblotting: PMID 23622064]
   occurs in: extrinsic component of synaptic vesicle membrane [PMID 23622064]